Category: Abhydrolase domain containing
Organism: Homo sapiens
Source: HGNC, mainclass

Members (27):
- ABHD1, ABHD10, ABHD11, ABHD12, ABHD12B, ABHD13, ABHD14A, ABHD14B, ABHD15, ABHD16A, ABHD16B, ABHD17A, ABHD17B, ABHD17C, ABHD18, ABHD2, ABHD3, ABHD4, ABHD5, ABHD6, ABHD8, EPHX1, EPHX2, EPHX3, EPHX4, PPME1, SPG21